agaSYBCDI
Escherichia coli K-12 MG1655, RegulonDB 14.5

Location: 3281976-3287025, forward strand
Promoter sequences: the transcription start is the capital letter

Genes in order:
1. agaS (b3136): putative galactosamine-6-phosphate deaminase/isomerase
2. kbaY (b3137): tagatose-1,6-bisphosphate aldolase 1
3. agaB (b3138): galactosamine-specific PTS enzyme IIB component
4. agaC (b3139): galactosamine-specific PTS enzyme IIC component
5. agaD (b3140): galactosamine-specific PTS enzyme IID component
6. agaI (b3141): putative deaminase AgaI

Transcription units:
- agaS, kbaY, agaB, agaC, agaD, agaI, from promoter agaSp (sigma70), start -87 from agaS, sequence tcgttttatttcttttttctccattgaactttcagtttcttttctatagattttaatcaaCgaaagacatcaccaagtgaa; repressed by AgaR. Weak evidence, PMID 10931310.
